Reaction: delphinidin (MNXM1369088) + 2 NADP(+) (MNXM5) = (-)-epigallocatechin (MNXM6489) + 2 NADPH (MNXM738702)
Not balanced or not checked.
Compounds:
- delphinidin (MNXM1369088; chebi:144775), C15H9O7, charge -1, SMILES [O-]C1=CC2=C([O-])C=C(O)C=C2[O+]=C1C1=CC(O)=C(O)C(O)=C1
- NADP(+) (MNXM5; chebi:58349), C21H25N7O17P3, charge -3, SMILES NC(=O)C1=CC=C[N+]([C@@H]2O[C@H](COP(=O)([O-])OP(=O)([O-])OC[C@H]3O[C@@H](N4C=NC5=C4N=CN=C5N)[C@H](OP(=O)([O-])[O-])[C@@H]3O)[C@@H](O)[C@H]2O)=C1
- (-)-epigallocatechin (MNXM6489; chebi:42255), C15H14O7, charge 0, SMILES OC1=CC2=C(C[C@@H](O)[C@@H](C3=CC(O)=C(O)C(O)=C3)O2)C(O)=C1
- NADPH (MNXM738702; chebi:57783), C21H26N7O17P3, charge -4, SMILES NC(=O)C1=CN([C@@H]2O[C@H](COP(=O)([O-])OP(=O)([O-])OC[C@H]3O[C@@H](N4C=NC5=C4N=CN=C5N)[C@H](OP(=O)([O-])[O-])[C@@H]3O)[C@@H](O)[C@H]2O)C=CC1

The same reaction in each source database:
- SABIO-RK: 2 NADP+ + Delphinidin = H+ + 2 NADPH + (-)-Epigallocatechin

Names: anthocyanidin reductase [(2R,3R)-flavan-3-ol-forming]
EC numbers: 1.3.1.77 (anthocyanidin reductase [(2R,3R)-flavan-3-ol-forming])
Source identifiers: SABIO-RK 6119
MetaNetX MNXR197308
